Organism: Oryza sativa subsp. japonica (Rice)

Sub-pathway: (R)-mevalonate from acetyl-CoA
Step 3 of 3: 3-hydroxy-3-methylglutaryl-coenzyme A reductase 1, gene HMG1 (Os02g0713900), UniProt Q0DY59, EC 1.1.1.34
  (R)-mevalonate + 2 NADP(+) + CoA = (3S)-3-hydroxy-3-methylglutaryl-CoA + 2 NADPH + 2 H(+) [RHEA:15989]
  Location: Endoplasmic reticulum membrane; Single-pass membrane protein
Step 3 of 3: 3-hydroxy-3-methylglutaryl-coenzyme A reductase 3, gene HMG3 (Os08g0512700), UniProt Q9XHL5, EC 1.1.1.34
  (R)-mevalonate + 2 NADP(+) + CoA = (3S)-3-hydroxy-3-methylglutaryl-CoA + 2 NADPH + 2 H(+) [RHEA:15989]
  Location: Endoplasmic reticulum membrane; Multi-pass membrane protein

Pathway: (R)-mevalonate biosynthesis (metabolic intermediate biosynthesis) in Oryza sativa subsp. japonica (Rice).
